Pathway figure: NNRTI and Liver Damage: Evidence of Their Association and the Mechanisms Involved
Paper: NNRTI and Liver Damage: Evidence of Their Association and the Mechanisms Involved. Ana M. Benedicto, et al. Cells. 2021 Jul;10(7):1687. PMC8303744, F3
Candidate Homo sapiens genes, from OCR of the figure and alias matching: ATP8A2, WDTC1, MAPK8, MAPK9, MAPK10, XBP1, XBP1P1, ERN1

Caption: Mechanisms of NNRTI-induced liver toxicity suggested by in vitro and in vivo studies for (a) Nevirapine (NVP) and (b) Efavirenz (EFV). NVP leads to the release of danger-associated molecular pattern molecules (DAMPs) by hepatocytes, and to the formation of hepatocytic inclusions composed of lipid droplets surrounded by smooth endoplasmatic reticulum cisternae (LSER), which are deposited in sinusoids. These two events presumably contribute to triggering the immune response. NVP is also proposed to induce mitochondrial dysfunction and to increase bile acid synthesis, while at supra-therapeutic concentrations, this drug induces hepatocyte apoptosis. EFV inhibits complex I of the electron transport chain, which diminishes oxygen consumption and mitochondrial membrane potential, and increases reactive oxygen species (ROS) production, resulting in mitochondrial dysfunction. Moreover, this drug produces ER stress, since it activates inositol-requiring 1α (IRE1α) and, consequently, IRE1α-catalyzed splicing of X-box binding protein 1(XBP1) mRNA. EFV-induced mitochondrial dysfunction and ER stress are thought to be interconnected, to alter autophagic flux and to promote lipid accumulation inside hepatocytes. c-Jun N-terminal kinase (JNK) pathway is also activated in response to EFV, possibly related to alterations in mitochondrial and ER function. In addition, EFV also inhibits bile acid transport. All these events have been shown to promote hepatocyte death.
